Participants:
- 5'-pApG-3' [5'-pApG-3'(3−)]: CHEBI:142752; formula C20H23N10O14P2, charge -3; SMILES Nc1nc2c(ncn2[C@@H]2O[C@H](COP(=O)([O-])O[C@H]3[C@@H](O)[C@H](n4cnc5c(N)ncnc54)O[C@@H]3COP(=O)([O-])[O-])[C@@H](O)[C@H]2O)c(=O)[nH]1
- H2O [water]: CHEBI:15377; formula H2O, charge 0; SMILES O
- 5'-ApG-3' [5'-ApG-3'(1−)]: CHEBI:142753; formula C20H24N10O11P, charge -1; SMILES Nc1nc2c(ncn2[C@@H]2O[C@H](COP(=O)([O-])O[C@H]3[C@@H](O)[C@H](n4cnc5c(N)ncnc54)O[C@@H]3CO)[C@@H](O)[C@H]2O)c(=O)[nH]1
- phosphate [hydrogenphosphate]: CHEBI:43474; formula HO4P, charge -2; SMILES O=P([O-])([O-])O
Reaction SMILES (left to right): NC1=NC2=C(/N=C\N2[C@@H]2O[C@H](COP(=O)([O-])O[C@H]3[C@@H](O)[C@H](N4/C=N\C5=C4N=CN=C5N)O[C@@H]3COP(=O)([O-])[O-])[C@@H](O)[C@H]2O)C(=O)N1.[H]O[H]>>NC1=NC2=C(/N=C\N2[C@@H]2O[C@H](COP(=O)([O-])O[C@H]3[C@@H](O)[C@H](N4/C=N\C5=C4N=CN=C5N)O[C@@H]3CO)[C@@H](O)[C@H]2O)C(=O)N1.O=P([O-])([O-])O
Status: approved, chemically balanced.

Enzymes curated in Swiss-Prot (1 proteins, 1 organisms):
- Vibrio cholerae serotype O1 (strain ATCC 39315 / El Tor Inaba N16961): VC_A0681, 3'3'-cGAMP-specific phosphodiesterase 1 (Q9KLR1; physiological direction left-to-right; experimental; PMID:25837739)

Literature: PMID:25837739

These participants make up RHEA:58804: 5'-pApG-3' + H2O = 5'-ApG-3' + phosphate
